spirotetramat
Mus musculus, Comparative Toxicogenomics Database, MeSH C570705

Spirotetramat results in increased expression of mRNA:
- Foxo1 (PMID 27917277)

Spirotetramat results in decreased expression of mRNA:
- Vnn1 (PMID 27917277)

Effects on cell and tissue processes:
- spirotetramat results in increased apoptotic DNA fragmentation, in Ovary, Granulosa Cells (PMID 27917277)
- spirotetramat results in increased apoptotic process, in Ovary, Granulosa Cells (PMID 27917277)
- spirotetramat results in decreased cell population proliferation, in Ovary, Granulosa Cells (PMID 27917277)
- spirotetramat results in decreased ovarian follicle development, in Ovary (PMID 27917277)
